# C2y-C5x:N2a+*-*+O5x:N1x+N1y-N1x+N1y
KEGG reaction class RC00809 (atom-type changes at the reaction centre, the different atoms and the matched atoms)

Substrate-product pairs:
Creatinine / N-Methylhydantoin

Reactions:
Creatinine + H2O <=> N-Methylhydantoin + Ammonia (R02922)

Pathways:
Arginine and proline metabolism (rn00330)
Metabolic pathways (rn01100)

Orthologs:
cytosine/creatinine deaminase [EC:3.5.4.1 3.5.4.21] (K01485)
cytosine/creatinine deaminase [EC:3.5.4.1 3.5.4.21] (K03365)
